# GIANT PIGMENTED HAIRY NEVUS
Organism: Homo sapiens
Source: DisGeNet, disease

Members (3):
1. HRAS, MC1R, NRAS